ATP and Adenosine Metabolism in Cancer: Exploitation for Therapeutic Gain
ATP and Adenosine Metabolism in Cancer: Exploitation for Therapeutic Gain. Gennady G. Yegutkin, et al. Pharmacol Rev. 2022 Jul;74(3):799-824. PMC9553103, F2

Compartmentalization of adenosine biochemistry. Along with the canonical route of sequential ATP and ADP breakdown through CD39, additional ectoenzymatic pathways can contribute to the generation of AMP and its subsequent CD73-mediated hydrolysis to adenosine. Those include the direct conversion of ATP into AMP and PPi by ENPP1, AK1-mediated transphosphorylation of ADP into ATP and AMP, and alternative adenosine-producing pathways from extracellular NAD and cGAMP, mediated via the CD38-ENPP1-CD73 and ENPP1-CD73 axes, respectively. The extracellularly generated adenosine can further be converted into inosine and hypoxanthine via sequential ADA and PNP reactions or be taken up by the cells via nucleoside-selective transporters. The intracellular adenosine metabolism depends on the concerted action of cytoplasmic forms of purine-inactivating (ADA and PNP) and phosphorylating (ADK-S, AK, and NDPK) enzymes. Mitochondria produce ATP through oxidative phosphorylation (OxPhos). Therefore, there is a tight link between mitochondrial bioenergetics and adenosine homeostasis. In the cell nucleus, adenosine is part of the transmethylation pathway, which adds methyl groups from SAM to DNA (DNA-CH3) via DNA methyltransferase (DNMT). SAH can also be hydrolyzed to adenosine and L-homocysteine (HCy) by SAHH. Importantly, SAHH catalyzes a bidirectional reaction with the thermodynamic equilibrium favoring the production of SAH from adenosine and HCy. Through this mechanism, nuclear ADK-L drives the flux of methyl groups through the biochemical pathway leading to increased DNA and histone methylation. For other abbreviations, see .

Possible Homo sapiens genes, matched automatically to the figure's text: CD38, ENPP1, AK1, ADO, ADA, PNP
